A drug

[Properties]
- Formula: C6454H9978N1706O2010S40
- Exact mass: 144821.9837
- Mol weight: 144911.18
- Type: Peptide Monoclonal antibody
- Sequence: (Heavy chain) XVQLQESGPG LVKPSDTLSL TCAVSGYSIT GGYSWHWIRQ PPGKGLEWMG YIHYSGYTDF NPSLKTRITI SRDTSKNQFS LKLSSVTAVD TAVYYCARKD PSDAFPYWGQ GTLVTVSSAS TKGPSVFPLA PSSKSTSGGT AALGCLVKDY FPEPVTVSWN SGALTSGVHT FPAVLQSSGL YSLSSVVTVP SSSLGTQTYI CNVNHKPSNT KVDKRVEPKS CDKTHTCPPC PAPELLGGPS VFLFPPKPKD TLMISRTPEV TCVVVDVSHE DPEVKFNWYV DGVEVHNAKT KPREEQYNST YRVVSVLTVL HQDWLNGKEY KCKVSSKAFP APIEKTISKA KGQPREPQVY TLPPSREEMT KNQVSLTCLV KGFYPSDIAV EWESNGQPEN NYKTTPPVLD SDGSFFLYSK LTVDKSRWQQ GNVFSCSVMH EALHNHYTQK SLSLSPG (Light chain) EIVLTQSPDF QSVTPKEKVT ITCRASQSIS DHLHWYQQKP DQSPKLLIKY ASHAISGVPS RFSGSGSGTD FTLTINSLEA EDAATYYCQQ GHSFPLTFGG GTKVEIKRTV AAPSVFIFPP SDEQLKSGTA SVVCLLNNFY PREAKVQWKV DNALQSGNSQ ESVTEQDSKD STYSLSSTLT LSKADYEKHK VYACEVTHQG LSSPVTKSFN RGEC (Disulfide bridge: H22-H96, H145-H201, H221-L214, H227-H'227, H230-H'230, H262-H322, H368-H426, H'22-H'96, H'145-H'201, H'221-L'214, H'262-H'322, H'368-H'426, L23-L88, L134-L194, L'23-L'88, L'134-L'194)

[Efficacy]
- Anti-inflammatory

[Targets]
- TLR4 (CD284)

[Pathways of the targets]
- Phagosome (hsa04145)
- PI3K-Akt signaling pathway (hsa04151)
- Neutrophil extracellular trap formation (hsa04613)
- Toll-like receptor signaling pathway (hsa04620)

Name of this drug: Paridiprubart (USAN/INN)
KEGG drug D12624

[Classification]
- Target-based classification of drugs > Signaling molecules and receptors > Pattern recognition receptors > Toll-like receptors > TLR4 (CD284)

[Comment]
- Treatment of pathological inflammatory disorders such as cytokine release syndrome - induced Acute respiratory distress syndrome

[Cross-references]
- CAS: 2641646-59-3
- PubChem: 497621037
